Metabolomics reveals biomarkers in human urine and plasma to predict cytochrome P450 2D6 (CYP2D6) activity
Metabolomics reveals biomarkers in human urine and plasma to predict cytochrome P450 2D6 (CYP2D6) activity. Gaëlle Magliocco, et al. Br J Pharmacol. 2021 Dec;178(23):4708-4725. PMC9290485, F3

Preliminary scheme of the metabolic pathway of solanidine. Bold arrows indicate major routes. Dotted arrows indicate minor pathways. Multiple arrows indicate that the number of enzymatic steps is unknown

Candidate Homo sapiens genes, from OCR of the figure and alias matching: HT, CYP2D6, CYP3A4, CYP2C19, CYP2C9, CYP2B6, CYP1A2, MAG
